DLK1 (delta-like 1 homolog (Drosophila))
Signalling relations curated in SPIKE. Organism: Homo sapiens.

- Interacts with: GRN (IP) [PMID 16713569]